Hepatic stellate cells
Organism: Homo sapiens
Source: PanglaoDB, cell type

Members (46):
ACTA2, ADAMTS13, AGTR1, ALB, BGN, CCL2, CCN1, CCN2, COL1A1, COL1A2, COL3A1, COLEC11, CYGB, DCN, DES, FAP, FGF10, FOXF1, GFAP, HGF, IGFBP3, IGFBP6, IGFBP7, MEG3, MYB, MYL9, NGFR, NR1H4, OLFML3, PDGFRA, PNPLA3, PPARA, PPARG, RBP1, RELN, RGS5, SEMA7A, SLC8A1, SPARC, SYP, TAGLN, TIMP1, TPM2, VCL, VEGFA, WT1